Regulon: NagQ regulon
Species: Rhizobium etli CFN 42
Database: RegPrecise 3
Biological process: N-acetylglucosamine utilization
Effector: N-acetylglucosamine
Regulator family: GntR/Others
Regulator locus tag: RHE_CH02900
Regulog: NagQ - Rhizobiales
Regulator type: Transcription factor
Regulation mode: repressor
Size: 2 genes in 1 operons
Method: comparative genomics reconstruction; positions are relative to the first gene's start codon

Regulated operons:
Operon nagK-nagQ
  Site: AAGGCCAAAAAAATACCA at -186 (score -0.9)
  nagK (RHE_CH02899): N-acetylglucosamine kinase of eukaryotic type (EC 2.7.1.59)
  nagQ (RHE_CH02900): Transcriptional regulator of N-Acetylglucosamine utilization, GntR family
